Reaction: Phosphatidic acid (homo sapiens) (MNXM1107824) + N-dodecanoylethanolamine (MNXM59819) = PE(12:0/0:0) (MNXM32692) + H2O (WATER)
Not balanced or not checked.
Compounds:
- Phosphatidic acid (homo sapiens) (MNXM1107824; biggM:pa_hs), C5H5O8P*2, charge -2, SMILES [*]C(=O)OCC(COP(=O)([O-])[O-])OC([*])=O
- N-dodecanoylethanolamine (MNXM59819; chebi:85263), C14H29NO2, charge 0, SMILES CCCCCCCCCCCC(=O)NCCO
- PE(12:0/0:0) (MNXM32692; chebi:168574), C17H36NO7P, charge 0, SMILES CCCCCCCCCCCC(=O)OC[C@@H](O)COP(=O)(O)OCCN
- H2O (WATER; mnx:WATER), H2O, charge 0, SMILES [H]O[H]

The same reaction in each source database:
- BiGG: Phosphatidic acid (homo sapiens) + C12:0-Ethanolamide, Didecanoyl Ethanolamide = H2O H2O + 1-Didecanoylglycerophosphoethanolamine (C12:0 Pe)

Names: Formation of C12:0-Ethanolamide

Source identifiers: BiGG DIDECAETH
MetaNetX MNXR155830
